Relations between molecules in a Homo sapiens pathway from NCI Pathway Interaction Database.
The pairs below are inferred automatically from reactions and complexes. Any citations are for those, not for the pair itself.

AKT1 changes the state of ARNT, HIF1A [PMID 14612449]; CREBBP [PMID 14612449, 22349818, 23434580]; EP300 [PMID 11116148, 14612449, 16024795, 16926151, 17623675, 23275565 and 2 more].
ARNT controls expression of ABCB1 [PMID 12067980]; ABCG2 [PMID 15044468, 18356544]; ADM, NDRG1, PGM1, PLIN2 [PMID 14645546]; ALDOA [PMID 8816435, 8955077, 9436976, 14645546]; BHLHE40 [PMID 12354771, 17097563]; BHLHE41 [PMID 12354771]; BNIP3 [PMID 12879018]; CA9 [PMID 11156414, 12615703, 15184875, 24299737]; CITED2 [PMID 9887100, 16740701]; CP [PMID 10777486]; CXCL12 [PMID 15235597]; CXCR4 [PMID 13679920]; EDN1 [PMID 11278891]; EGLN1 [PMID 15104534, 15563275]; EGLN3 [PMID 15104534]; ENG [PMID 12228247]; ENO1 [PMID 8955077, 9436976]; EPO [PMID 7836384, 8387214, 8408001, 8663540, 8917528, 9000051 and 6 more]; ETS1 [PMID 11708773]; FECH [PMID 15312748]; FURIN [PMID 15611046]; GCK [PMID 14612449]; HK1, HK2, SLC2A3 [PMID 9436976]; HMOX1 [PMID 9038135]; ID2 [PMID 15252039]; IGFBP1 [PMID 9707622]; ITGB2 [PMID 15235127]; LDHA [PMID 8955077, 9632793, 14645546]; LEP [PMID 12215445]; MCL1 [PMID 15611089].
ARNT controls expression of NOS2 [PMID 9486205]; NPM1 [PMID 15310764]; NT5E [PMID 12370277]; PFKFB3 [PMID 15466858]; PFKL [PMID 8089148]; PGK1 [PMID 9436976, 10353251, 14645546, 17097563, 19541651]; PKM [PMID 9436976, 14645546]; RORA [PMID 14742449]; SERPINE1 [PMID 11877282, 15039136]; SLC2A1 [PMID 9436976, 14645546, 15280364, 16611993, 17804822]; TERT [PMID 15199161]; TFF3 [PMID 11342587]; TFRC [PMID 10446188]; TF [PMID 9242677]; VEGFA [PMID 8756616, 8816435, 8917528, 9113979, 14645546, 14744778 and 5 more].
COPS5 controls expression of EPO [PMID 11707426].
CREB1 controls expression of LDHA [PMID 8955077, 9632793, 14645546].
CREBBP controls expression of EDN1 [PMID 11278891]; EPO [PMID 7836384, 8387214, 8408001, 8663540, 8917528, 9027736 and 2 more]; GCK [PMID 14612449]; LDHA [PMID 8955077, 9632793, 14645546]; SLC2A1 [PMID 9436976, 14645546, 15280364]; VEGFA [PMID 8756616, 8816435, 8917528, 14645546, 14744778, 15280364 and 2 more].
EP300 controls expression of EDN1 [PMID 11278891, 12724418]; EPO [PMID 7836384, 8387214, 8408001, 8663540, 8917528, 9027736 and 2 more]; GCK [PMID 14612449]; LDHA [PMID 8955077, 9632793, 14645546]; SLC2A1 [PMID 9436976, 14645546, 15280364]; VEGFA [PMID 8756616, 8816435, 8917528, 14645546, 14744778, 15280364 and 2 more].
Each of FOS, JUN controls expression of EDN1 [PMID 1918021, 7623817, 11278891].
HDAC7 controls expression of SLC2A1 [PMID 9436976, 14645546, 15280364]; VEGFA [PMID 8816435, 8917528, 14645546, 15280364].
HIF1A controls expression of ABCB1 [PMID 12067980, 29341321]; ABCG2 [PMID 15044468]; ADM, PGM1 [PMID 14645546]; ALDOA [PMID 8816435, 8955077, 9436976, 11739637, 14645546]; BHLHE40, BHLHE41 [PMID 12354771]; BNIP3 [PMID 12879018, 19410601, 25100165, 25981168, 28552779]; CA9 [PMID 11156414, 12615703, 15184875, 20042640, 25351418, 28552779]; CITED2 [PMID 9887100]; CP [PMID 10777486]; CXCL12 [PMID 15235597]; CXCR4 [PMID 13679920]; EDN1 [PMID 11278891]; EGLN1 [PMID 15104534, 15563275]; EGLN3 [PMID 15104534]; ENG [PMID 12228247]; ENO1 [PMID 8955077, 9436976, 27287256]; EPO [PMID 7836384, 8387214, 8408001, 8663540, 8917528, 9027736 and 4 more]; ETS1 [PMID 11708773]; FECH [PMID 15312748]; FURIN [PMID 15611046]; GCK [PMID 14612449]; HK1 [PMID 9436976]; HK2 [PMID 9436976, 27287256]; HMOX1 [PMID 9038135, 27286880]; ID2 [PMID 15252039]; IGFBP1 [PMID 9707622]; ITGB2 [PMID 15235127]; LDHA [PMID 8955077, 9632793, 11739637, 14645546, 30448556]; LEP [PMID 12215445]; MCL1 [PMID 15611089].
HIF1A controls expression of NDRG1 [PMID 14645546, 15341671]; NOS2 [PMID 9486205]; NPM1 [PMID 15310764]; NT5E [PMID 12370277, 27899277]; PFKFB3 [PMID 15466858, 30448556]; PFKL [PMID 8089148, 30448556]; PGK1 [PMID 9436976, 10353251, 14645546, 23958427, 30448556]; PKM [PMID 9436976, 14645546, 30448556]; PLIN2 [PMID 14645546, 34648812]; RORA [PMID 7926749, 14742449]; SERPINE1 [PMID 11504687, 11877282, 18424783]; SLC2A1 [PMID 9436976, 14645546, 15280364, 17442736, 30448556]; SLC2A3 [PMID 9436976, 17442736]; TERT [PMID 15199161]; TFF3 [PMID 11342587]; TFRC [PMID 10446188]; TF [PMID 9242677]; VEGFA [PMID 8756616, 8816435, 8917528, 11739637, 14645546, 14744778 and 16 more].
HNF4A controls expression of GCK [PMID 14612449].
NCOA1 controls expression of EPO [PMID 8408001, 8663540, 8917528, 10353251, 10594042].
NCOA2 controls expression of EPO [PMID 8408001, 10594042].
Each of SMAD3, SMAD4 controls expression of ENG [PMID 12228247].
SP1 controls expression of ABCB1 [PMID 12067980]; CA9 [PMID 12615703]; ENG [PMID 12228247].
Found in complexes with one another: ARNT, CREBBP, HDAC7, HIF1A [PMID 8663540, 14681455, 23033253, 27721191, 30429208].
Found in complexes with one another: ARNT, EP300, HIF1A, NCOA1 [PMID 8876171, 11867769].
Found in complexes with one another: ARNT, HIF1A, SMAD3, SMAD4, SP1 [PMID 9732876, 10220381, 10575014, 10942775, 11432852, 11752591 and 11 more].
Found in complexes with one another: COPS5, HIF1A.
Found in complexes with one another: CREBBP, NCOA1 [PMID 11971985].
Found in complexes with one another: CITED2, CREBBP.
Found in complexes with one another: EP300, HDAC7.
Found in complexes with one another: CITED2, EP300.
Found in complexes with one another: FOS, JUN [PMID 7816143, 8628277, 9334186, 9443941, 9510247, 9732876 and 8 more].

Genes (66): ABCB1, ABCG2, ADM, AKT1, ALDOA, ARNT, BHLHE40, BHLHE41, BNIP3, CA9, CITED2, COPS5, CP, CREB1, CREBBP, CXCL12, CXCR4, EDN1, EGLN1, EGLN3, ENG, ENO1, EP300, EPO, ETS1, FECH, FOS, FURIN, GCK, HDAC7, HIF1A, HK1, HK2, HMOX1, HNF4A, ID2, IGFBP1, ITGB2, JUN, LDHA, LEP, MCL1, NCOA1, NCOA2, NDRG1, NOS2, NPM1, NT5E, PFKFB3, PFKL, PGK1, PGM1, PKM, PLIN2, RORA, SERPINE1, SLC2A1, SLC2A3, SMAD3, SMAD4, SP1, TERT, TF, TFF3, TFRC, VEGFA

Pathway: HIF-1-alpha transcription factor network